Reaction: reduced [NADPH--hemoprotein reductase] + O2 + lithocholate = oxidized [NADPH--hemoprotein reductase] + hyodeoxycholate + H2O
Not balanced or not checked.
Compounds:
- reduced [NADPH--hemoprotein reductase] (MNXM1090405; rheaG:11964)
- O2 (MNXM735438; chebi:15379), O2, charge 0, SMILES O=O
- lithocholate (MNXM741060; chebi:29744), C24H39O3, charge -1, SMILES C[C@H](CCC(=O)[O-])[C@H]1CC[C@H]2[C@@H]3CC[C@@H]4C[C@H](O)CC[C@]4(C)[C@H]3CC[C@]12C
- oxidized [NADPH--hemoprotein reductase] (MNXM1090406; rheaG:11965)
- hyodeoxycholate (MNXM1108052; chebi:58875), C24H39O4, charge -1, SMILES C[C@H](CCC(=O)[O-])[C@H]1CC[C@H]2[C@@H]3C[C@H](O)[C@@H]4C[C@H](O)CC[C@]4(C)[C@H]3CC[C@]12C
- H2O (WATER; mnx:WATER), H2O, charge 0, SMILES [H]O[H]

The same reaction in each source database:
- Rhea: lithocholate + reduced [NADPH--hemoprotein reductase] + O2 = hyodeoxycholate + oxidized [NADPH--hemoprotein reductase] + H2O + H(+)

Names: taurochenodeoxycholate 6alpha-hydroxylase
EC numbers: 1.14.14.57 (taurochenodeoxycholate 6alpha-hydroxylase)
Source identifiers: Rhea 23644
MetaNetX MNXR166288
